MNXR198034: reaction in the MetaNetX namespace

Reaction: 2 an oxidized adrenodoxin (MNXM1195) + (5E)-(24R)-24,25-dihydroxy-[6,19,19-trideutrio]vitamin D3 / (5E)-(24R)-24,25-dihydroxy-[6,19,19-trideutrio]cholecalciferol (MNXM738711) + H2O (WATER) = calcidiol (MNXM1371240) + 2 H(+) (MNXM1) + O2 (MNXM735438) + 2 a reduced  adrenodoxin (MNXM804)
Mass and charge balanced.

The same reaction in each source database:
- ModelSEED rxn46152: O2 + 2 H+ + Calcidiol + 2 Reduced-adrenal-ferredoxins = H2O + Secalciferol + 2 Oxidized-adrenal-ferredoxins
